A KEGG ortholog group

Functional classification:
- KEGG Orthology (KO) > Brite Hierarchies > Protein families: genetic information processing > Mitochondrial biogenesis
- Mitochondrial biogenesis > Mitochondrial quality control factors > Mitochondrial respiratory chain complex assembly factors > Complex-III assembly factors

Name of this ortholog: OCIA domain-containing protein 2
KEGG ortholog K29036
Symbol: OCIAD2

Genes in model organisms:
- Homo sapiens (human): OCIAD2
- Mus musculus (house mouse): Ociad2
- Rattus norvegicus (rat): Ociad2
- Danio rerio (zebrafish): ociad2

References:
- Chojnacka KJ et al. Ovarian carcinoma immunoreactive antigen-like protein 2 (OCIAD2) is a novel complex III-specific assembly factor in mitochondria. Mol Biol Cell 33:ar29 (2022) PMID:35080992
